MNXR169737: reaction in the MetaNetX namespace

Reaction: a 1,2-diacyl-sn-glycero-3-phosphoethanolamine (MNXM1108118) + lipid A (MNXM162479) + H(+) (MNXM1) = a 1,2-diacyl-sn-glycerol (MNXM1108364) + lipid A 1-(2-aminoethyl diphosphate) (MNXM728634)
Mass and charge balanced.
Compounds:
- a 1,2-diacyl-sn-glycero-3-phosphoethanolamine (MNXM1108118; chebi:64612), C7H12NO8P*2, charge 0, SMILES [*]C(=O)OC[C@H](COP(=O)([O-])OCC[NH3+])OC([*])=O
- lipid A (MNXM162479; chebi:58712), C12H18N2O15P2*4, charge -4, SMILES [*]N[C@H]1[C@H](OC[C@H]2O[C@H](OP(=O)([O-])[O-])[C@H](N[*])[C@@H](O[*])[C@@H]2O)O[C@H](CO)[C@@H](OP(=O)([O-])[O-])[C@@H]1O[*]
- H(+) (MNXM1; mnx:PROTON), H, charge 1, SMILES [H+]
- a 1,2-diacyl-sn-glycerol (MNXM1108364; chebi:17815), C5H6O5*2, charge 0, SMILES [*]C(=O)OC[C@H](CO)OC([*])=O
- lipid A 1-(2-aminoethyl diphosphate) (MNXM728634; chebi:134351), C14H25N3O18P3*4, charge -3, SMILES [*]N[C@H]1[C@H](OC[C@H]2O[C@H](OP(=O)([O-])OP(=O)([O-])OCC[NH3+])[C@H](N[*])[C@@H](O[*])[C@@H]2O)O[C@H](CO)[C@@H](OP(=O)([O-])[O-])[C@@H]1O[*]

The same reaction in each source database:
- Rhea 51744: lipid A + a 1,2-diacyl-sn-glycero-3-phosphoethanolamine + H(+) = lipid A 1-(2-aminoethyl diphosphate) + a 1,2-diacyl-sn-glycerol
